Transcription factor: TAF4 (TATA-box binding protein associated factor 4)
Species: Homo sapiens
Database: CollecTRI
Content: signed transcription factor to target gene interactions collected from curated and text-mined resources

Repressed targets (1):
- ATF7 (activating transcription factor 7): TRRUST; PMID 16205117

Targets with no sign in the literature, counted as activated by default (1):
- CDKN1A (cyclin dependent kinase inhibitor 1A): TRRUST; PMID 17996705
